Reaction: ABZ-SAVLQ (MNXM1137574) + SGK(DNP)-NH2 (MNXM1137586) = ABZ-SAVLQSGK(DNP)-NH2 (MNXM1137587) + H2O (WATER)
Not balanced or not checked.
Compounds:
- ABZ-SAVLQ (MNXM1137574; sabiorkM:32432)
- SGK(DNP)-NH2 (MNXM1137586; sabiorkM:32444)
- ABZ-SAVLQSGK(DNP)-NH2 (MNXM1137587; sabiorkM:32445)
- H2O (WATER; mnx:WATER), H2O, charge 0, SMILES [H]O[H]

The same reaction in each source database:
- SABIO-RK: H2O + ABZ-SAVLQSGK(DNP)-NH2 = ABZ-SAVLQ + SGK(DNP)-NH2

Names: SARS coronavirus main proteinase
EC numbers: 3.4.22.69 (SARS coronavirus main proteinase)
Source identifiers: SABIO-RK 15944
MetaNetX MNXR195304
